EC 2.7.7.7: DNA-directed DNA polymerase (BRENDA) (part 10 of 26)
Reaction: a 2'-deoxyribonucleoside 5'-triphosphate + DNAn = diphosphate + DNAn+1
Function in Homo sapiens: physiological function (human DNA polymerase eta modulates susceptibility to skin cancer by promoting translesion DNA synthesis past sunlight-induced cyclobutane pyrimidine dimers) [Rey 2009]; malfunction (mutations in or altered expression of Pol gamma coupled with oxidative damage to mitochondrial DNA may be involved in Parkinson disease and Alzheimer disease) [Loeb 2008]; physiological function (Pol alpha catalyses initiation of chromosomal DNA replication at origins and at Okazaki fragments on the lagging strand, Pol beta participates in base-excision repair, Pol gamma catalyses mitochondrial DNA synthetic processes, Pol delta participates in lagging-strand synthesis, and Pol epsilon has a role in the synthesis of the leading strand of chromosomal DNA, Pol eta functions in bypass UV lesions,Pol iota, Pol kappa, and Pol zeta function in bypass synthesis, Pol lambda functions in base excision repair, Pol mu functions in non-homologous end joining, Pol theta functions in DNA repair, and DNA polymerase Rec1 incorporates dC opposite abasic sites. Pol beta can be classified as a tumour suppressor) [Loeb 2008]; malfunction (DNA polymerase eta-deficient cells show strong activation of downstream DNA damage responses including ataxia-telangiectasia mutated and Rad3-related protein signaling and accumulate strand breaks as result of replication fork collapse) [Cruet-Hennequart 2010]; physiological function (DNA polymerase eta is a key protein in translesion synthesis in human cells, it is a low-fidelity enzyme when copying undamaged DNA but can carry out error-free translesion synthesis at sites of UV-induced dithymine cyclobutane pyrimidine dimmers. DNA polymerase eta plays an important role in preventing genome instability after UV- and cisplatin-induced DNA damage) [Cruet-Hennequart 2010]; evolution (human DNA polymerase lambda is a member of the DNA polymerase X family) [Strittmatter 2011]; metabolism (high levels of DNA polymerases of the X family might cause genomic instability) [Strittmatter 2011]; physiological function (DNA Pol lambda has a backup role for DNA Pol beta in base-excision repair) [Strittmatter 2011]; the incorporation of 8-oxo-dGTP and 3'-azido-3'-deoxythymidine 5'-triphosphate by the human mitochondrial DNA polymerase provides an exception to the general rule that diphosphate release is fast. Analysis of the burst kinetics during incorporation of 8-oxo-dGTP shows that the amplitude of the burst is dependent upon the nucleotide concentration, diphosphate release is extremely slow following the incorporation of 3'-azido-3'-deoxythymidine 5'-triphosphate. The reversible chemistry and slow release of diphosphate decreases the specificity constant for the incorporation of 3'-azido-3'-deoxythymidine 5'-triphosphate and 8-oxo-dGTP. Brownian ratchet model, overview [Johnson 2010]
Function in Homo sapiens: malfunction (enhanced fidelity of base selection by a polymerase active site can result in impaired lesion bypass and delayed replication fork progression) [Schmitt 2010]; physiological function (3'-> 5'-exonucleolytic proofreading activity) [Schmitt 2010]; malfunction (more than 150 different point mutations in POLG, the gene encoding the human mitochondrial DNA polymerase gamma, cause a broad spectrum of childhood and adult onset diseases. Disorders associated with POLG mutations include: 1. myocerebrohepatopathy spectrum disorder 2. Alpers syndrome 3. ataxia neuropathy spectrum disorder 4. myoclonus epilepsy myopathy sensory ataxia 5. autosomal recessive progressive external ophthalmoplegia 6. autosomal dominant progressive external ophthalmoplegia. Also, alteration of the (CAG)10 repeat in the 2nd exon of POLG is implicated in male infertility) [Kasiviswanathan 2010]; metabolism (the pol gamma holoenzyme functions in conjunction with the mitochondrial DNA helicase and the mitochondrial SSB to form the minimal replication apparatus) [Kasiviswanathan 2010]; the holoenzyme of pol gamma consists of a catalytic subunit and a dimeric form of its accessory subunit, interaction of the accessory subunit with the pol gamma catalytic subunit enhances the processivity bx 50fold and the DNA binding properties of the catalytic subunit. The catalytic subunit is a 140 kDa enzyme, i.e. p140, that contains an N-terminal exonuclease domain connected by a linker region to a C-terminal polymerase domain and has DNA polymerase, 3'->5' exonuclease and 5' dRP lyase activities. The accessory subunit is a 55 kDa protein, i.e. p55, required for tight DNA binding and processive DNA synthesis [Kasiviswanathan 2010]; physiological function (pol gamma is absolutely essential for mitochondrial DNA replication and repair) [Kasiviswanathan 2010]; physiological function (three eukaryotic DNA replicative polymerases, Pol alpha, Pol delta, and Pol epsilon, are involved in chromosomal DNA replication. RNA/DNA primers synthesized by Pol alpha/primase are elongated by Pol delta and/or Pol epsilon. Pol delta requires the DNA sliding clamp, proliferating cell nuclear antigen, PCNA, for highly processive enzyme activity) [Zhou 2012]; evolution (DNA polymerase ny is a conserved family A DNA polymerase) [Arana 2010]; physiological function (the template-dependent polymerase that can repair non-complementary DNA double strand breaks with unpaired 3' primer termini by nonhomologous end joining. Its role is to fill short gaps arising as intermediates in the process of V(D)J recombination and during processing of accidental double strand breaks) [Kaminski 2020]
Function in Homo sapiens: evolution (a self-activated mechanism for efficient polymerase catalysis is proposed, which is based on the identification of an evolutionary convergence to preserve a key enzymatic structural element in all the available X-ray structures of DNA/RNA polymerases from all domains of life) [Genna 2016]; physiological function (the enzyme is involved in repairing damaged DNA) [Genna 2016]; physiological function (DNA polymerase epsilon (Pole) is responsible for leading strand synthesis. The presence of the C-terminal domain of the catalytic subunit (p261C) and the three small subunits regulates the 3'->5' exonuclease activity of the hPole holoenzyme. Together, the 3'->5 exonuclease activity and the variable mismatch extension activity modulate the overall fidelity of the hPole holoenzyme by up to 3 orders of magnitude. The presence of p261C and the three noncatalytic subunits optimizes the dual enzymatic activities of the catalytic p261 subunit and makes the hPole holoenzyme an efficient and faithful replicative DNA polymerase) [Zahurancik 2020]; drug target (R61 and S62 play key roles in the specificity and effectiveness of DNA polymerase eta for bypassing TTD lesions during DNA replication. Understanding the basis for this specificity is important for designing drugs aimed at cancer treatment) [Ucisik 2017]; physiological function (DNA polymerase eta plays a vital role in protection against skin cancer caused by damage from ultraviolet light. The enzyme rescues stalled replication forks at cyclobutane thymine-thymine dimers (TTDs) by inserting nucleotides opposite these DNA lesions) [Ucisik 2017]; drug target the enzyme is an attractive target for cancer therapies because it has been correlated with a shorter survival time in patients with glioblastoma as well as poor chemotherapy responses in some cases [Stern 2019]; malfunction many cancer-associated single-nucleotide polymorphisms have been reported in the Pol kappa gene, some of which are associated with poor survival and altered chemotherapy response [Stern 2019]; physiological function the enzyme has roles both in maintaining and compromising genomic integrity. The expression of pol kappa is altered in several different cancer types, which can lead to genome instability [Stern 2019]
Expression in Homo sapiens: up-regulated (DNA polymerase eta expression is induced by cisplatin, mRNA expression can be up-regulated in a p53-dependent manner following ionizing radiation or camptothecin treatment) [Cruet-Hennequart 2010]
Localisation in Homo sapiens: mitochondrion [Murakami 2003, Gray 1992, Wintersberger E. 1977, Ray 2007, Loeb 2008, Johnson 2010, Kasiviswanathan 2010]; cytoplasm [Weissbach 1981]; nucleus (DNA polymerase gamma) [Weissbach 1981, Wintersberger E. 1977]; nucleus (DNA polymerase alpha) [Weissbach 1981]; cytoplasm (polymerase alpha and gamma) [Wintersberger E. 1977]
Source tissue in Homo sapiens: KB cell [Fisher 1994, Weissbach 1981, Sedwick 1974, Lehman 1989, Wintersberger E. 1977]; HeLa cell [Wang 1991, Weissbach 1981, Lehman 1989, Weissbach 1979, Terry 1992, Gray 1992, Wintersberger E. 1977, Betous 2009, Zhou 2012]; placenta [Wang 1991, Bambara 1991, Semizarov 1997]; lymphoblast [Weissbach 1981]; colonic cancer cell [Sasaki 2008]; HCT-116 cell [Sasaki 2008, Jaiswal 2009]; ACC-LC-319 cell [Huang 2010]; Calu-6 cell [Huang 2010]; PC-10 cell [Huang 2010]; fibroblast [Petta 2008]; MRC5-SV cell [Petta 2008]; colonic adenocarcinoma cell [Jaiswal 2009]; U2-OS cell [Betous 2009, Rey 2009]; MRC-5 cell [Rey 2009]; XP-V XP30RO cell [Rey 2009]; human DNA polymerase eta expression is detected in most tissues except for very low or undetectable levels in peripheral lymphocytes, fetal spleen, and adult muscle [Cruet-Hennequart 2010]
Variants in Homo sapiens: F506G (inactive mutant enzyme) [Ramadan 2004]; F506R (complete loss of de novo DNA synthesis) [Ramadan 2004]; Y505A (slightly less active in de novo DNA synthesis when compared with wild-type enzyme) [Ramadan 2004]; R964C (mutation identified in a patient with lactic acidosis. Recombinant R964C Pol gamma shows only 14% activity of wild-type enzyme. The mutation could be associated with the severe lactic acidosis induced by long-term use of nucleoside reverse-transcriptase inhibitors) [Yamanaka 2007]; Y505A (N-[6-N-(2,4-dinitrophenyl)aminohexanoyl]-2-aminoethyl triphosphate, N-(2,4-dinitro-5-fluorophenyl)-2-aminoethyl triphosphate, N-(2,4-dinitro-5-imidazolylphenyl)-4-aminobutyl triphosphate and N-(2,4-dinitro-5-imidazolylphenyl)-2-aminoethyl triphosphate inhibit mutant enzyme Y505A and are inactive against wild-type enzyme. DNA polymerase lambda and its mutant Y505A show different abilities of incorporating NNTPs in the presence of an abasic site on the template strand) [Crespan 2007]; R964C (the mutation demonstrates a 33% decrease in dTTP incorporation efficiency and a 3fold lower d4TTP discrimination relative to that of the wild type enzyme) [Bailey 2009]; E200A (exonuclease-deficient mutant) [Fowler 2008]; D115A/E116A (catalytically inactive) [Rey 2009]; L606G (site-directed mutagenesis, the mutant shows increased polymerase activity and slightly reduced exonuclease activity compared to the wild-type enzyme, mutant pol delta L606G is highly error prone, incorporating single noncomplementary nucleotides at a high frequency during DNA synthesis) [Schmitt 2010]; L606K (site-directed mutagenesis, the mutant shows increased polymerase activity and reduced exonuclease activity compared to the wild-type enzyme, mutant pol delta L606K is extremely accurate, with a higher fidelity of single nucleotide incorporation by the active site than that of wild-type pol delta, it does not catalyze detectable nucleotide mis-insertion even with nucleotide concentrations as high as 4 mM, but pol delta L606K mutant is impaired in the bypass of DNA adducts) [Schmitt 2010]; A467T (naturally occuring mutation, the mutation is the most common POLG mutation and has been found to be associated with all of the disease symptoms analyzed. The A467T pol gamma possesses only 4% of the wild-type DNA polymerase activity and is compromised for its ability to interact with the p55 accessory subunit) [Kasiviswanathan 2010]; A957S (naturally occuring mutation, involved in autosomal dominant progressive external ophthalmoplegia, the mutation is associated with motiif B in the active site) [Kasiviswanathan 2010]
Variants in Homo sapiens: D198A/E200A (site-directed mutagenesis in the exonuclease domain resulting in loss of exonuclease activity) [Kasiviswanathan 2010]; E1143G (naturally occuring mutation, that is a frequent cause of ataxia-neuropathy syndrome, and found in 4% of European populations) [Kasiviswanathan 2010]; G848S (naturally occuring mutation, involved in Alpers syndrome, the mutant shows compromised DNA binding ability that affects its overall functional efficiency) [Kasiviswanathan 2010]; G923D (naturally occuring mutation, involved in autosomal dominant progressive external ophthalmoplegia, the mutation is associated with motiif B in the active site) [Kasiviswanathan 2010]; R852C (naturally occuring mutation, involved in Alpers syndrome, the mutant shows compromised DNA binding ability that affects its overall functional efficiency) [Kasiviswanathan 2010]; R853Q (naturally occuring mutation, involved in Alpers syndrome, the mutant shows compromised DNA binding ability that affects its overall functional efficiency) [Kasiviswanathan 2010]; R943H (naturally occuring mutation, involved in autosomal dominant progressive external ophthalmoplegia, the mutation is associated with motiif B in the active site, the mutant retains less than 1% of the wild-type polymerase activity and displays a severe decrease in processivity) [Kasiviswanathan 2010]; R964C (naturally occuring mutation) [Kasiviswanathan 2010]; T851A (naturally occuring mutation, involved in Alpers syndrome, the mutant shows compromised DNA binding ability that affects its overall functional efficiency) [Kasiviswanathan 2010]; W748S (naturally occuring mutation that has intrinsic lower polymerase activity as well as a demonstrated lower affinity for DNA compared to the wild-type enzyme) [Kasiviswanathan 2010]; W748S/E1143G (naturally occuring mutation, the E1143G single-nucleotide polymorphism can modulate the deleterious effect of the W748S mutation) [Kasiviswanathan 2010]; Y955C (naturally occuring mutation, involved in autosomal dominant progressive external ophthalmoplegia, the mutation is associated with motiif B in the active site, the mutant retains less than 1% of the wild-type polymerase activity and displays a severe decrease in processivity, the mutation increases nucleotide misinsertion replication errors 10-100 fold in the absence of exonucleolytic proofreading) [Kasiviswanathan 2010]; E292K (more active than wild-type enzyme) [Antczak 2018]; F192C (more active than wild-type enzyme) [Antczak 2018]
Variants in Homo sapiens: I39T (more active than wild-type enzyme) [Antczak 2018]; L21F (more active than wild-type enzyme) [Antczak 2018]; P169T (more active than wild-type enzyme) [Antczak 2018]; R219I (less active than wild-type enzyme) [Antczak 2018]; R298H (less active than wild-type enzyme, markedly reduced thermal stability) [Antczak 2018]; Y432S (less active than wild-type enzyme, markedly reduced thermal stability) [Antczak 2018]; Y271G (the mutant is rationally designed to provide flexibility to the steric gate backbone carboxyl of Tyr-271 in pol beta) [Smith 2020]; D275A/E277A/D368A (mutation in the catalytic subunit, exonuclease-deficient variant) [Zahurancik 2020]; R61A (the mutations decreases the ability of the enzyme to distinguish between a thymine-thymine dimer lesion and undamaged DNA. Mutation does not impact the global structure and equilibrium motions of DNA polymerase eta. Only local conformational changes around the mutation sites are observed) [Ucisik 2017]; R61K (the mutations decreases the ability of the enzyme to distinguish between a thymine-thymine dimer lesion and undamaged DNA. Mutation does not impact the global structure and equilibrium motions of DNA polymerase eta. Only local conformational changes around the mutation sites are observed) [Ucisik 2017]; S62A (the mutations decreases the ability of the enzyme to distinguish between a thymine-thymine dimer lesion and undamaged DNA. Mutation does not impact the global structure and equilibrium motions of DNA polymerase eta. Only local conformational changes around the mutation sites are observed) [Ucisik 2017]; S62L (the mutations decreases the ability of the enzyme to distinguish between a thymine-thymine dimer lesion and undamaged DNA. Mutation does not impact the global structure and equilibrium motions of DNA polymerase eta. Only local conformational changes around the mutation sites are observed) [Ucisik 2017]; A329A not meaningfully associated with breast cancer risk; more likely to respond to Pt-based chemotherapy [Stern 2019]; A471V moderate decrease in activity [Stern 2019]; D189G impaired for extension step of TLS [Stern 2019]; E292K similar activity as wild-type enzyme [Stern 2019]; E29K decreased insertion opposite abasic site (2-20) [Stern 2019]; E419G 20fold decrease in kcat/Km on dG and 670fold decrease on N2-CH2-Anth-dG, extension defect [Stern 2019]; E430G low activity on AP site [Stern 2019]; E449K low activity on AP site, low fidelity [Stern 2019]; F155S decreased activity on model abasic site [Stern 2019]
Variants in Homo sapiens: F192C slight increase in activity with N2-furfuryl-dG-containing templates [Stern 2019]; G154E decreased activity opposite model abasic site, pathogenic [Stern 2019]; I39T similar activity to WT with several types of DNA damage [Stern 2019]; L21F 30fold decrease in incorporation opposite N2-CH2-(9-anthracenyl)-dG (N2-CH2-Anth-dG) [Stern 2019]; L442F low activity on AP site [Stern 2019]; P169T slight decrease in activity on undamaged DNA [Stern 2019]; R219I slight decrease in activity [Stern 2019]; R246X 5-10fold less active with 8-oxo-dG-, N2-CH2-Anth-dG-, O6-Me-dG- and abasic-containing templates [Stern 2019]; R298H less active than wild-type on several different lesions [Stern 2019]; R512W decreased activity on undamaged and damaged DNA [Stern 2019]; S423R 1.6fold more effcient than wild-type, 2fold increased DNA binding affinity, pathogenic [Stern 2019]; T44M lesion-specific reduction in activity. Reduced activity with N2-CH2-Anth-dG, O6-Me-dG and abasic sites [Stern 2019]; T473A decreased activity on undamaged and damaged DNA [Stern 2019]; V130I mutant has relaxed discrimination against the major groove adduct N6-furfuryl-dA [Stern 2019]; Y432S less active on undamaged and damaged DNA, extension defect, decreased DNA binding affinity [Stern 2019]
Subunits in Homo sapiens: dimer (1 * 125000 catalytic subunit + 1 * 48000 subunit of unknown function, DNA polymerase delta) [Wang 1991]; monomer (1 * 215000, DNA polymerase epsilon) [Wang 1991]; monomer (1 * 40000, DNA polymerase beta) [Wang 1991]; dimer (1 * 66000 + 1 * 76000, DNA polymerase alpha, SDS-PAGE) [Weissbach 1981]; subunit structure of DNA polymerase alpha [Lehman 1989]; dimer [Bambara 1991]; monomer (1 * 170000, DNA polymerase epsilon) [Bambara 1991]; dimer (1 * 54000 + 1 * 140000) [Gray 1992]; dimer (1 * 45000 + 1 * 60000, SDS-PAGE, mitochondrial enzyme) [Wintersberger E. 1977]; dimer (1 * 155000-175000 + 1 * 87000, SDS-PAGE, polymerase alpha) [Wintersberger E. 1977]; localized contact between the catalytic subunit poly gammaA and the accessory subunits [Yakubovskaya 2007]; tetramer [Schmitt 2010]; x * 140000, catalytic subunit, + 55000, accessory subunit, SDS-PAGE [Kasiviswanathan 2010]; the holoenzyme of pol gamma consists of a catalytic subunit and a dimeric form of its accessory subunit. The catalytic subunit is a 140 kDa enzyme, i.e. p140, that contains an N-terminal exonuclease domain connected by a linker region to a C-terminal polymerase domain and has DNA polymerase, 3'->5' exonuclease and 5' dRP lyase activities. The accessory subunit is a 55 kDa protein, i.e. p55, required for tight DNA binding and processive DNA synthesis [Kasiviswanathan 2010]; heterotetramer (the human DNA polymerase epsilon holoenzyme is comprised of the catalytic p261 subunit and the noncatalytic p59, p17, and p12 small subunits. The presence of the p261 C-terminal domain (p261C) and the three small subunits increased the DNA binding affinity and the base substitution fidelity) [Zahurancik 2020]
Molecular weight in Homo sapiens: 40000 Da (vertebrates, DNA polymerase beta) [Wang 1991]; 48000 Da (1 * 125000 catalytic subunit + 1 * 48000 subunit of unknown function, DNA polymerase delta) [Wang 1991]; 125000 Da (1 * 125000 catalytic subunit + 1 * 48000 subunit of unknown function, DNA polymerase delta) [Wang 1991]; 170000 Da (polymerase delta) [Wang 1991]; 215000 Da (DNA polymerase epsilon) [Wang 1991]; 66000 Da (1 * 66000 + 1 * 76000, DNA polymerase alpha, SDS-PAGE) [Weissbach 1981]; 76000 Da (1 * 66000 + 1 * 76000, DNA polymerase alpha, SDS-PAGE) [Weissbach 1981]; 110000 Da (polymerase gamma, HeLa cell line) [Weissbach 1981, Wintersberger E. 1977]; 120000 Da (polymerase gamma, lymphoblast) [Weissbach 1981]; 265000-280000 Da (dimeric form, polymerase alpha) [Weissbach 1981]; 170000 Da (DNA polymerase epsilon) [Bambara 1991]; 54000 Da (1 * 54000 + 1 * 140000) [Gray 1992]; 140000 Da (1 * 54000 + 1 * 140000) [Gray 1992]; 190000 Da (sedimentation experiments) [Gray 1992]; 45000 Da (1 * 45000 + 1 * 60000, SDS-PAGE, mitochondrial enzyme) [Wintersberger E. 1977]; 60000 Da (1 * 45000 + 1 * 60000, SDS-PAGE, mitochondrial enzyme) [Wintersberger E. 1977]; 87000 Da (1 * 155000-175000 + 1 * 87000, SDS-PAGE, polymerase alpha) [Wintersberger E. 1977]; 100000-110000 Da (mitochondrial enzyme) [Wintersberger E. 1977]; 120000 Da [Wintersberger E. 1977]; 170000 Da (active polymerase alpha) [Wintersberger E. 1977]; 110000 Da [Scovassi 1980]; 190000 Da [Scovassi 1980]; 78410 Da (estimated from amino acid sequence) [Cruet-Hennequart 2010]; 140000 Da (x * 140000, catalytic subunit, + 55000, accessory subunit, SDS-PAGE) [Kasiviswanathan 2010]; 77100 Da (N-terminally His6-tagged enzyme fragment Pol ny-77, gel filtration) [Arana 2010]; 100000 Da (full-length Pol ny) [Arana 2010]
pH optimum in Homo sapiens: 7.5-8.5 (KB cell DNA polymerase alpha) [Weissbach 1981]; 9.2 [Sedwick 1974]; 7.8 [Roettger 2004]; 7.5-7.9 (assay at) [Schmitt 2010]; 8 (assay at) [Kasiviswanathan 2010, Arana 2010]
pH range in Homo sapiens: 7.2-9 (pH 7.2: about 65% of maximal activity, pH 9.0: about 40% of maximal activity) [Roettger 2004]
Temperature optimum in Homo sapiens: 37 °C (assay at) [Schmitt 2010, Arana 2010]; 22 °C (assay at room temperature) [Kasiviswanathan 2010]
pI in Homo sapiens: 5 (polymerase alpha) [Weissbach 1981]; 8.5 (polymerase beta) [Weissbach 1981]; 5.6-5.9 (polymerase C, sucrose gradient, ampholytes pH 3-11) [Sedwick 1974]; 9.3 (polymerase N1, sucrose gradient, ampholytes pH 3-11) [Sedwick 1974]
Thermal stability in Homo sapiens: 25 °C (stable for 3 h in an optimized reaction buffer) [Roettger 2004]; 37 °C (lifetime below 20 min) [Roettger 2004]; 32 °C (mutant enzyme R298H) [Antczak 2018]; 36.4 °C (mutant enzyme Y432S) [Antczak 2018]; 40.4 °C (mutant enzyme F192C) [Antczak 2018]; 41.9 °C (melting temperature, wild-type) [Antczak 2018]
Storage in Homo sapiens: 0°C, in concentrated form in the presence of sucrose and potassium phosphate, half-life: 1.5 months, human KB cell DNA polymerase alpha [Weissbach 1981]
Crystal structure in Homo sapiens: pol beta-DNA complexes dGTP(beta-gamma CF2) and dGTP(beta-gamma CH2) are crystallized by sitting-drop vapor diffusion [Sucato 2007]; sitting drop vapor diffusion, ternary polbeta:DNA:r8-oxo-GTP crystals [Smith 2020]
Cloning in Homo sapiens: catalytic subunits of wild-type and exonuclease-deficient mutant [Murakami 2003]; overview: genetic structure and predicted functional domains [Wang 1991]; catalytic subunit of DNA polymerase delta [Yang 1992]; expression in Escherichia coli [Roettger 2004]; expressed in Sf9 cells [Ray 2007]; overexpressed in Escherichia coli [Sucato 2007]; expressed in Escherichia coli BL21(DE3) cells [Frederick 2009, Rey 2009]; the catalytic subunit is encoded by gene POLG at chromosomal locus 15q2, the accessory subunit is encoded by gene POLG2 at chromosomal locus 17q24.1, expression of polymerase point mutations combined with the D198A/E200A exonuclease mutation, the mutant is also lacking the mitochondrial targeting sequence, expression of N-terminally His6-tagged wild-type enzyme and mutant R946C in Spodoptera frugiperda Sf9 cells, expression of His6-tagged full-length p55 subunit without its mitochondrial targeting sequence in Escherichia coli strain BL21(DE3) [Kasiviswanathan 2010]; expression of His-tagged proteins of His-p125, His-p50, His-p68, and Hisp12, in Escherichia coli strain BL21DE3(plys), expression of GST-tagged p12 using pGEX-5X-3 vector in Escherichia coli strain BL21DE3(plys), reconstitution of Pol delta complexes in insect cells infected with a single baculovirus into which one or more subunits are assembled, allowing efficient expression of the tetrameric Pol delta holoenzyme, the p125/p50 core dimer, the core+p68 trimer and the core+p12 trimer, as well as the p125 catalytic subunit [Zhou 2012]; gene POLN, expression of N-terminally His6-tagged enzyme fragment Pol ny-77 in Escherichia coli in inclusion bodies [Arana 2010]; the Y271G mutation is overexpressed in BL21-CodonPlus (DE3)-RP Escherichia coli [Smith 2020]
Purification in Homo sapiens: polymerase delta [Wang 1991]; DNA polymerase alpha [Weissbach 1981]; 3 non-mitochondrial enzymes from KB cells: C, N1 and N2 [Sedwick 1974]; polymerase gamma [Gray 1992]; recombinant [Ray 2007]; nickel affinity column chromatography and SP column chromatography [Kirouac 2009]; recombinant C-terminally His6-tagged full-length p55 subunit from Escherichia coli strain BL21(DE3) to homogeneity, by nickel affinity chromatography, recombinant N-terminally His6-tagged wild-type enzyme and mutant R946C from Sf9 insect cells by nickel affinity chromatography, gel filtration, and anion exchange chromatography [Kasiviswanathan 2010]; native Pol delta from UV-treated HeLa cells by immunoaffinity chromatography using anti-p125-agarose, recombinant Pol delta subunits from Sf9 insect cells by immunoaffinity and anion exchange chromatography, recombinant His-tagged or GST-tagged subunits from Escherichia coli by nickel affinity and glutathione affinity chromatography, respectively [Zhou 2012]; recombinant refolded N-terminally His6-tagged enzyme fragment Pol ny-77 by gel filtration, dialysis, and heparin affinity chromatography, recombinant soluble His6-tagged enzyme fragment Pol ny-77 from Escherichia coli by nickel affinity chrmatography [Arana 2010]
Renaturation in Homo sapiens: use of high hydrostatic pressure to refold recombinant N-terminally His6-tagged enzyme fragment Pol ny-77 from inclusion bodies after expression in Escherichia coli, in soluble and active form. The refolded Pol ny fragment has properties comparable to those of the small amount of Pol m that is purified from the soluble fraction, method evaluation [Arana 2010]
Application in Homo sapiens: medicine (mitochondrial toxicity is a limiting factor in the use of some nucleoside reverse transcriptase inhibitors of HIV. DNA polymerase gamma incorporates chain-terminating dioxolane guanosine and 2',3'-dideoxy-2',3'-didehydroguanosine more than 3000fold efficiently than the carboxylic analog carbovir triphosphate) [Ray 2007]; medicine (clinically, POLG mutations can present from early neonatal life to late middle age, with a spectrum of phenotypes that includes common neurological disorders such as migraine, epilepsy and Parkinsonism) [Hudson 2006]; medicine (mutation R964C is identified in a patient with lactic acidosis. Recombinant R964C Pol gamma shows only 14% activity of wild-type enzyme. The mutation could be associated with the severe lactic acidosis induced by long-term use of nucleoside reverse-transcriptase inhibitors) [Yamanaka 2007]; drug development (DNA polymerases are promising drug targets for the treatment of cancer) [Strittmatter 2011]

References:
[Murakami 2003] Murakami, E.; Feng, J.Y.; Lee, H.; Hanes, J.; Johnson, K.A.; Anderson, K.S. Characterization of novel reverse transcriptase and other RNA-associated catalytic activities by human DNA polymerase gamma: importance in mitochondrial DNA replication (2003), J. Biol. Chem., 278, 36403-36409.
[Fisher 1994] Fisher, P.A. Enzymologic mechanism of replicative DNA polymerases in higher eukaryotes (1994), Prog. Nucleic Acid Res. Mol. Biol., 47, 371-397.
[Wang 1991] Wang, T.S.F. Eukaryotic DNA polymerases (1991), Annu. Rev. Biochem., 60, 513-552.
[Weissbach 1981] Weissbach, A. Cellular and viral-induced eukaryotic polymerases (1981), The Enzymes,3rd Ed. (Boyer,P. D. ,ed. ), 14, 67-86.
[Sedwick 1974] Sedwick, W.D.; Wang, T.S.F.; Korn, D. The DNA polymerases of KB cells (1974), Methods Enzymol., 29, 89-102.
[Lehman 1989] Lehman, I.R.; Karguni, L.S. DNA polymerase alpha (1989), J. Biol. Chem., 264, 4265-4268.
[Bambara 1991] Bambara, R.A.; Jessee, C.B. Properties of DNA polymerases delta and epsilon, and their roles in eukaryotic DNA replication (1991), Biochim. Biophys. Acta, 1088, 11-24.
[Weissbach 1979] Weissbach, A. The functional roles of mammalian DNA polymerase (1979), Arch. Biochem. Biophys., 198, 386-396.
[Yang 1992] Yang, C.L.; Chang, L.S.; Zhang, P.; Hao, H.; Zhu, L.; Toomey, N.L.; Lee, M.Y.W.T. Molecular cloning of the cDNA for the catalytic subunit of human DNA polymerase delta (1992), Nucleic Acids Res., 20, 735-745.
[Terry 1992] Terry, B.J.; Liu, W.C.; Cianci, C.W.; Proszynski, E.; Fernandes, P.; Bush, K.; Meyers, E. Inhibition of herpes simplex virus type 1 DNA polymerase by the natural product oosporein (1992), J. Antibiot., 45, 286-288.
[Gray 1992] Gray, H.; Wong T.W. Purification and identification of subunit structure of the human mitochondrial DNA polymerase (1992), J. Biol. Chem., 267, 5835-5841.
[Wintersberger E. 1977] Wintersberger E. DNA-dependent DNA pllymerases from eukaryotes (1977), Trends Biochem. Sci., 1977, 58-60.
[Scovassi 1980] Scovassi, A.I.; Plevani, P.; Bertazzoni, U. Eukaryotic DNA polymerases (1980), Trends Biochem. Sci., 1980, 335-337.
[Semizarov 1997] Semizarov, D.G.; Arzumanov, A.A.; Dyatkina, N.B.; Meyer, A.; Vichier-Guerre, S.; Gosselin, G.; Rayner, B.; Imbach, J.L.; Krayevsky, A.A. Stereoisomers of deoxynucleoside 5'-triphosphates as substrates for template-dependent and -independent DNA polymerases (1997), J. Biol. Chem., 272, 9556-9560.
[Roettger 2004] Roettger, M.P.; Fiala, K.A.; Sompalli, S.; Dong, Y.; Suo, Z. Pre-steady-state kinetic studies of the fidelity of human DNA polymerase mu (2004), Biochemistry, 43, 13827-13838.
[Ramadan 2004] Ramadan, K.; Shevelev, I.V.; Maga, G.; Huebscher, U. De novo DNA synthesis by human DNA polymerase l, DNA polymerase m and terminal deoxyribonucleotidyl transferase (2004), J. Mol. Biol., 339, 395-404.
[Ray 2007] Ray, A.S.; Feng, J.Y.; Murakami, E.; Chu, C.K.; Schinazi, R.F.; Anderson, K.S. Interaction of 2-deoxyguanosine triphosphate analogue inhibitors of HIV reverse transcriptase with human mitochondrial DNA polymerase gamma (2007), Antiviral Chem. Chemother., 18, 25-33.
[Sucato 2007] Sucato, C.A.; Upton, T.G.; Kashemirov, B.A.; Batra, V.K.; Martinek, V.; Xiang, Y.; Beard, W.A.; Pedersen, L.C.; Wilson, S.H.; McKenna, C.E.; Florian, J.; Warshel, A.; Goodman, M.F. Modifying the beta,gamma leaving-group bridging oxygen alters nucleotide incorporation efficiency, fidelity, and the catalytic mechanism of DNA polymerase beta (2007), Biochemistry, 46, 461-471.
[Yakubovskaya 2007] Yakubovskaya, E.; Lukin, M.; Chen, Z.; Berriman, J.; Wall, J.S.; Kobayashi, R.; Kisker, C.; Bogenhagen, D.F. The EM structure of human DNA polymerase gamma reveals a localized contact between the catalytic and accessory subunits (2007), EMBO J., 26, 4283-4291.
[Hudson 2006] Hudson, G.; Chinnery, P.F. Mitochondrial DNA polymerase-gamma and human disease (2006), Hum. Mol. Genet., 15, R244-R252.
[Yamanaka 2007] Yamanaka, H.; Gatanaga, H.; Kosalaraksa, P.; Matsuoka-Aizawa, S.; Takahashi, T.; Kimura, S.; Oka, S. Novel mutation of human DNA polymerase gamma associated with mitochondrial toxicity induced by anti-HIV treatment (2007), J. Infect. Dis., 195, 1419-1425.
[Crespan 2007] Crespan, E.; Alexandrova, L.; Khandazhinskaya, A.; Jasko, M.; Kukhanova, M.; Villani, G.; Huebscher, U.; Spadari, S.; Maga, G. Expanding the repertoire of DNA polymerase substrates: template-instructed incorporation of non-nucleoside triphosphate analogues by DNA polymerases beta and lambda (2007), Nucleic Acids Res., 35, 45-57.
[Sasaki 2008] Sasaki, R.; Suzuki, Y.; Yonezawa, Y.; Ota, Y.; Okamoto, Y.; Demizu, Y.; Huang, P.; Yoshida, H.; Sugimura, K.; Mizushina, Y. DNA polymerase gamma inhibition by vitamin K3 induces mitochondria-mediated cytotoxicity in human cancer cells (2008), Cancer Sci., 99, 1040-1048.
[Bailey 2009] Bailey, C.M.; Kasiviswanathan, R.; Copeland, W.C.; Anderson, K.S. R964C mutation of DNA polymerase gamma imparts increased stavudine toxicity by decreasing nucleoside analog discrimination and impairing polymerase activity (2009), Antimicrob. Agents Chemother., 53, 2610-2612.
[Frederick 2009] Frederick, A.M.; Davis, M.L.; Rice, K.P. Inhibition of human DNA polymerase beta activity by the anticancer prodrug cloretazine (2009), Biochem. Biophys. Res. Commun., 378, 419-423.
[Huang 2010] Huang, Q.M.; Akashi, T.; Masuda, Y.; Kamiya, K.; Takahashi, T.; Suzuki, M. Roles of POLD4, smallest subunit of DNA polymerase delta, in nuclear structures and genomic stability of human cells (2010), Biochem. Biophys. Res. Commun., 391, 542-546.
[Petta 2008] Petta, T.B.; Nakajima, S.; Zlatanou, A.; Despras, E.; Couve-Privat, S.; Ishchenko, A.; Sarasin, A.; Yasui, A.; Kannouche, P. Human DNA polymerase iota protects cells against oxidative stress (2008), EMBO J., 27, 2883-2895.
[Kirouac 2009] Kirouac, K.N.; Ling, H. Structural basis of error-prone replication and stalling at a thymine base by human DNA polymerase iota (2009), EMBO J., 28, 1644-1654.
[Fowler 2008] Fowler, J.D.; Brown, J.A.; Johnson, K.A.; Suo, Z. Kinetic investigation of the inhibitory effect of gemcitabine on DNA polymerization catalyzed by human mitochondrial DNA polymerase (2008), J. Biol. Chem., 283, 15339-15348.
[Jaiswal 2009] Jaiswal, A.S.; Banerjee, S.; Panda, H.; Bulkin, C.D.; Izumi, T.; Sarkar, F.H.; Ostrov, D.A.; Narayan, S. A novel inhibitor of DNA polymerase beta enhances the ability of temozolomide to impair the growth of colon cancer cells (2009), Mol. Cancer Res., 7, 1973-1983.
[Betous 2009] Betous, R.; Rey, L.; Wang, G.; Pillaire, M.J.; Puget, N.; Selves, J.; Biard, D.S.; Shin-ya, K.; Vasquez, K.M.; Cazaux, C.; Hoffmann, J.S. Role of TLS DNA polymerases eta and kappa in processing naturally occurring structured DNA in human cells (2009), Mol. Carcinog., 48, 369-378.
[Rey 2009] Rey, L.; Sidorova, J.M.; Puget, N.; Boudsocq, F.; Biard, D.S.; Monnat, R.J.; Cazaux, C.; Hoffmann, J.S. Human DNA polymerase eta is required for common fragile site stability during unperturbed DNA replication (2009), Mol. Cell. Biol., 29, 3344-3354.
[Loeb 2008] Loeb, L.A.; Monnat, R.J. DNA polymerases and human disease (2008), Nat. Rev. Genet., 9, 594-604.
[Cruet-Hennequart 2010] Cruet-Hennequart, S.; Gallagher, K.; Sokol, A.M.; Villalan, S.; Prendergast, A.M.; Carty, M.P. DNA polymerase eta, a key protein in translesion synthesis in human cells (2010), Subcell. Biochem., 50, 189-209.
[Strittmatter 2011] Strittmatter, T.; Bareth, B.; Immel, T.A.; Huhn, T.; Mayer, T.U.; Marx, A. Small molecule inhibitors of human DNA polymerase lambda (2011), ACS Chem. Biol., 6, 314-319.
[Johnson 2010] Johnson, K.A. The kinetic and chemical mechanism of high-fidelity DNA polymerases (2010), Biochim. Biophys. Acta, 1804, 1041-1048.
[Schmitt 2010] Schmitt, M.W.; Venkatesan, R.N.; Pillaire, M.J.; Hoffmann, J.S.; Sidorova, J.M.; Loeb, L.A. Active site mutations in mammalian DNA polymerase delta alter accuracy and replication fork progression (2010), J. Biol. Chem., 285, 32264-32272.
[Kasiviswanathan 2010] Kasiviswanathan, R.; Longley, M.J.; Young, M.J.; Copeland, W.C. Purification and functional characterization of human mitochondrial DNA polymerase gamma harboring disease mutations (2010), Methods, 51, 379-384.
[Zhou 2012] Zhou, Y.; Meng, X.; Zhang, S.; Lee, E.Y.; Lee, M.Y. Characterization of human DNA polymerase delta and its subassemblies reconstituted by expression in the MultiBac system (2012), PLoS ONE, 7, e39156.
[Arana 2010] Arana, M.; Powell, G.; Edwards, L.; Kunkel, T.; Petrovich, R. Refolding active human DNA polymerase ny from inclusion bodies (2010), Protein Expr. Purif., 70, 163-171.
[Antczak 2018] Antczak, N.M.; Walker, A.R.; Stern, H.R.; Leddin, E.M.; Palad, C.; Coulther, T.A.; Swett, R.J.; Cisneros, G.A.; Beuning, P.J. Characterization of nine cancer-associated variants in human DNA polymerase kappa (2018), Chem. Res. Toxicol., 31, 697-711 .
[Kaminski 2020] Kaminski, A.M.; Bebenek, K.; Pedersen, L.C.; Kunkel, T.A. DNA polymerase mu An inflexible scaffold for substrate flexibility (2020), DNA Repair, 93, 102932 .
[Genna 2016] Genna, V.; Vidossich, P.; Ippoliti, E.; Carloni, P.; De Vivo, M. A self-activated mechanism for nucleic acid polymerization catalyzed by DNA/RNA polymerases (2016), J. Am. Chem. Soc., 138, 14592-14598 .
[Smith 2020] Smith, M.R.; Alnajjar, K.S.; Hoitsma, N.M.; Sweasy, J.B.; Freudenthal, B.D. Molecular and structural characterization of oxidized ribonucleotide insertion into DNA by human DNA polymerase beta (2020), J. Biol. Chem., 295, 1613-1622 .
[Zahurancik 2020] Zahurancik, W.J.; Suo, Z. Kinetic investigation of the polymerase and exonuclease activities of human DNA polymerase epsilon holoenzyme (2020), J. Biol. Chem., 295, 17251-17264 .
[Ucisik 2017] Ucisik, M.N.; Hammes-Schiffer, S. Effects of active site mutations on specificity of nucleobase binding in human DNA polymerase eta (2017), J. Phys. Chem. B, 121, 3667-3675 .
[Stern 2019] Stern, H.R.; Sefcikova, J.; Chaparro, V.E.; Beuning, P.J. Mammalian DNA polymerase kappa activity and specificity (2019), Molecules, 24, 2805 .